EC 3.1.4.16: 2',3'-cyclic-nucleotide 2'-phosphodiesterase (BRENDA) (part 2 of 2)
Reaction: nucleoside 2',3'-cyclic phosphate + H2O = nucleoside 3'-phosphate

Protein in Myxococcus xanthus: studied in [Kimura 2009]
Substrates and products in Myxococcus xanthus: cyclic 2',3'-AMP + H2O <=> 3'-AMP [Kimura 2009]; PdeB also shows high phosphomonoesterase activity against 5'-UMP, 3'-AMP, 3'-GMP, and low activity against 5'-dAMP [Kimura 2009]; the enzyme shows no activity toward 2'-AMP and 2'-GMP, 3',5'-cGMP is either not hydrolysed or is cleaved very slowly by PdeB [Kimura 2009]
Metals and ions in Myxococcus xanthus: Co2+ (PdeB is stimulated about 2fold by 0.05 mM Co2+, at pH 8.0 in 50 mM Tris-HCl buffer with cyclic 3',5'-AMP as substrate) [Kimura 2009]; Mn2+ (PdeB is stimulated about 2fold by 0.05 mM Mn2+, at pH 8.0 in 50 mM Tris-HCl buffer with cyclic 3',5'-AMP as substrate) [Kimura 2009]; enzymatic activity is not stimulated by Ca2+, Mg2+, Fe2+, Fe3+, and Zn2+ [Kimura 2009]
Inhibitors (-) in Myxococcus xanthus: phosphate (PdeB is strongly inhibited by 0.1 M sodium phosphate buffer (pH 6.0 and 7.0)) [Kimura 2009]; Zn2+ (28% relative activity at 0.05 mM Zn2+, using cyclic 3',5'-AMP as substrate) [Kimura 2009]
KM in Myxococcus xanthus: 0.0052 mM for cyclic 2',3'-AMP (in 50 mM Tris-HCl, pH 8.0) [Kimura 2009]
kcat in Myxococcus xanthus: 0.0006 s-1 for cyclic 2',3'-AMP (in 50 mM Tris-HCl, pH 8.0) [Kimura 2009]
Molecular weight in Myxococcus xanthus: 34000 Da (SDS-PAGE) [Kimura 2009]
pH optimum in Myxococcus xanthus: 7.5-8.5 (PdeB has slightly alkaline pH optimum (pH 7.5-8.5) for 3',5'-cAMP with 0.1 M Tris-HCl buffer) [Kimura 2009]
Temperature optimum in Myxococcus xanthus: 50 °C [Kimura 2009]
Temperature range in Myxococcus xanthus: 50-55 °C (heat treatment at 50 or 55°C for 5 min slightly activates the phosphodiesterase activity of PdeB against 3',5'-cAMP by about 1.2fold) [Kimura 2009]
Cloning in Myxococcus xanthus: expressed in Escherichia coli BL21 cells [Kimura 2009]
Purification in Myxococcus xanthus: Talon affinity column chromatography [Kimura 2009]
Names used in Myxococcus xanthus: 2',3'-cAMP phosphodiesterase [Kimura 2009]; PdeB [Kimura 2009]

Protein in Salmonella enterica subsp. enterica serovar Typhimurium: studied in [Weppelman 1977]
Substrates and products in Salmonella enterica subsp. enterica serovar Typhimurium: 3'-AMP + H2O -> adenosine + phosphate [Weppelman 1977]; 3'-UMP + H2O -> uridine + phosphate [Weppelman 1977]; 5'-UMP + H2O -> uridine + phosphate (weak activity) [Weppelman 1977]; alpha-naphthyl phosphate + H2O -> alpha-naphthol + phosphate [Weppelman 1977]; cyclic 2',3'-UMP + H2O -> 3'-UMP [Weppelman 1977]; di-p-nitrophenyl phosphate + H2O -> p-nitrophenol + p-nitrophenyl phosphate [Weppelman 1977]; diphosphate + H2O -> 2 phosphate [Weppelman 1977]
Metals and ions in Salmonella enterica subsp. enterica serovar Typhimurium: Ca2+ (activates) [Weppelman 1977]; Co2+ (activates) [Weppelman 1977]; Mg2+ (activates) [Weppelman 1977]
Inhibitors (-) in Salmonella enterica subsp. enterica serovar Typhimurium: Hg2+ [Weppelman 1977]; Zn2+ [Weppelman 1977]
Molecular weight in Salmonella enterica subsp. enterica serovar Typhimurium: 67000 Da (gel filtration) [Weppelman 1977]
pH optimum in Salmonella enterica subsp. enterica serovar Typhimurium: 7.5 [Weppelman 1977]
pH range in Salmonella enterica subsp. enterica serovar Typhimurium: 5-7.5 (pH 5.0: about 40% of maximal activity, pH 9.0: 70-80% of maximal activity) [Weppelman 1977]

Protein in Bombyx mori: activity towards 2',3'-cyclic nucleotides and 3',5'-cyclic nucleotides are associated with the same protein molecule [Morishima 1974]
Substrates and products in Bombyx mori: cyclic 2',3'-AMP + H2O -> 3'-AMP [Morishima 1974]; cyclic 2',3'-CMP + H2O -> 3'-CMP [Morishima 1974]; cyclic 2',3'-UMP + H2O -> 3'-UMP [Morishima 1974]; cyclic 3',5'-AMP + H2O -> 5'-AMP (at 9.1% of the activity with 2',3'-cyclic AMP) [Morishima 1974]; cyclic 3',5'-GMP + H2O -> 5'-GMP (at 9.2% of the activity with 3',5'-cyclic AMP) [Morishima 1974]
Metals and ions in Bombyx mori: Mg2+ (1-10 mM, slight increase of activity) [Morishima 1974]; no requirement for metal ions [Morishima 1974]
Inhibitors (-) in Bombyx mori: Ba2+ [Morishima 1974]; Mn2+ [Morishima 1974]; Zn2+ [Morishima 1974]
Source tissue in Bombyx mori: larva [Morishima 1974]
pH optimum in Bombyx mori: 7.4-8 (hydrolysis of 2',3'-cyclic AMP, 2',3'-GMP, 2',3'-CMP and 2',3'-UMP) [Morishima 1974]; 8.2 (hydrolysis of 3',5'-cyclic AMP) [Morishima 1974]
Temperature optimum in Bombyx mori: 45 °C (hydrolysis of 2',3'-cyclic AMP) [Morishima 1974]
Purification in Bombyx mori: partial, activity towards 2',3'-cyclic nucleotides and 3',5'-cyclic nucleotides are associated with the same protein molecule [Morishima 1974]

Protein in Shigella sonnei: studied in [Drummond 1971]
Substrates and products in Shigella sonnei: 3'-AMP + H2O -> adenosine + phosphate [Drummond 1971]; 3'-CMP + H2O -> cytidine + phosphate [Drummond 1971]; 3'-GMP + H2O -> guanosine + phosphate [Drummond 1971]; 3'-UMP + H2O -> uridine + phosphate [Drummond 1971]; cyclic 2',3'-AMP + H2O -> 3'-AMP [Drummond 1971]; cyclic 2',3'-CMP + H2O -> 3'-CMP [Drummond 1971]; cyclic 2',3'-UMP + H2O -> 3'-UMP [Drummond 1971]; di-p-nitrophenyl phosphate + H2O -> p-nitrophenol + p-nitrophenyl phosphate [Drummond 1971]; 3'-nucleotidase and 5'-nucleotidase activity resides in the same protein [Drummond 1971]; p-nitrophenyl phosphate + H2O -> p-nitrophenol + phosphate [Drummond 1971]
KM in Shigella sonnei: 0.02 mM for cyclic 2',3'-UMP [Drummond 1971]; 0.022 mM for 3'-UMP [Drummond 1971]; 0.045 mM for 3'-AMP [Drummond 1971]; 0.7 mM for bis(p-nitrophenyl)phosphate [Drummond 1971]

Protein in Proteus vulgaris: studied in [Drummond 1971]
Substrates and products in Proteus vulgaris: 3'-AMP + H2O -> adenosine + phosphate [Drummond 1971]; 3'-CMP + H2O -> cytidine + phosphate [Drummond 1971]; 3'-GMP + H2O -> guanosine + phosphate [Drummond 1971]; 3'-UMP + H2O -> uridine + phosphate [Drummond 1971]; cyclic 2',3'-AMP + H2O -> 3'-AMP [Drummond 1971]; cyclic 2',3'-CMP + H2O -> 3'-CMP [Drummond 1971]; cyclic 2',3'-UMP + H2O -> 3'-UMP [Drummond 1971]; di-p-nitrophenyl phosphate + H2O -> p-nitrophenol + p-nitrophenyl phosphate [Drummond 1971]; 3'-nucleotidase and 5'-nucleotidase activity resides in the same protein [Drummond 1971]; p-nitrophenyl phosphate + H2O -> p-nitrophenol + phosphate [Drummond 1971]
KM in Proteus vulgaris: 0.05 mM for 3'-AMP [Drummond 1971]; 0.07 mM for 3'-UMP [Drummond 1971]; 0.67 mM for cyclic 2',3'-UMP [Drummond 1971]

Protein in Escherichia coli B / ATCC 11303: studied in [Drummond 1971, Anraku 1964a, Anraku 1964b]
Substrates and products in Escherichia coli B / ATCC 11303: 3'-AMP + H2O -> adenosine + phosphate [Drummond 1971]; 3'-CMP + H2O -> cytidine + phosphate [Drummond 1971]; 3'-GMP + H2O -> guanosine + phosphate [Drummond 1971]; 3'-UMP + H2O -> uridine + phosphate [Drummond 1971]; 3'-nucleotidase and 5'-nucleotidase activity resides in the same protein [Drummond 1971]; cyclic 2',3'-UMP + H2O -> 3'-UMP [Anraku 1964a, Anraku 1964b]; di-p-nitrophenyl phosphate + H2O -> p-nitrophenol + p-nitrophenyl phosphate (at 50% of the activity with cyclic 2',3'-UMP) [Anraku 1964a]; cyclic 2',3'-AMP + H2O -> 3'-AMP [Anraku 1964b]; cyclic 2',3'-CMP + H2O -> 3'-CMP [Anraku 1964b]; cyclic 2',3'-GMP + H2O -> 3'-GMP [Anraku 1964b]; di-p-nitrophenyl phosphate + H2O -> p-nitrophenol + p-nitrophenyl phosphate [Anraku 1964b]

Protein in Bacillus subtilis: studied in [Drummond 1971]
Substrates and products in Bacillus subtilis: 3'-AMP + H2O -> adenosine + phosphate [Drummond 1971]; 3'-CMP + H2O -> cytidine + phosphate [Drummond 1971]; 3'-GMP + H2O -> guanosine + phosphate [Drummond 1971]; 3'-UMP + H2O -> uridine + phosphate [Drummond 1971]; 3'-nucleotidase and 5'-nucleotidase activity resides in the same protein [Drummond 1971]
Metals and ions in Bacillus subtilis: Co2+ (no activation) [Drummond 1971]
Inhibitors (-) in Bacillus subtilis: Zn2+ (1 mM) [Drummond 1971]
KM in Bacillus subtilis: 0.04 mM for 3'-AMP [Drummond 1971]
pH optimum in Bacillus subtilis: 6.5 [Drummond 1971]
Thermal stability in Bacillus subtilis: 70 °C (5 min, stable) [Drummond 1971]

Protein in Lemna aequinoctialis: activity towards 2',3'-cyclic nucleotides and 3',5'-cyclic nucleotides are associated with the same protein molecule [Gangwani 1994]
Substrates and products in Lemna aequinoctialis: cyclic 2',3'-AMP + H2O -> 3'-AMP [Gangwani 1994]; cyclic 2',3'-GMP + H2O -> 3'-GMP [Gangwani 1994]; cyclic 3',5'-AMP + H2O -> 5'-AMP (at about 50% of the activity with 2',3'-AMP) [Gangwani 1994]; cyclic 3',5'-GMP + H2O -> 5'-GMP (at about 50% of the activity with 2',3'-GMP) [Gangwani 1994]; higher activity towards 2',3'-cyclic nucleotides than towards 3',5'-cyclic nucleotides [Gangwani 1994]
Activators (+) in Lemna aequinoctialis: Calmodulin (stimulates activity towards 2',3'-cyclic nucleotides and 3',5'-cyclic nucleotides) [Gangwani 1994]

Protein in Enterobacter sp.: studied in [Drummond 1971]
Metals and ions in Enterobacter sp.: Co2+ (10 mM, 2-3fold stimulation) [Drummond 1971]; Mn2+ (10 mM, 2-3fold stimulation) [Drummond 1971]
Inhibitors (-) in Enterobacter sp.: Zn2+ (10 mM) [Drummond 1971]
pH optimum in Enterobacter sp.: 7.2-8 [Drummond 1971]
Thermal stability in Enterobacter sp.: 55 °C (partial inactivation) [Drummond 1971]

Protein in Bacillus sp. (in: Bacteria) A-40-2: studied in [Ikura 1990]
Substrates and products in Bacillus sp. (in: Bacteria) A-40-2: 3'-AMP + H2O -> adenosine + phosphate [Ikura 1990]; 3'-CMP + H2O -> cytidine + phosphate [Ikura 1990]; 3'-GMP + H2O -> guanosine + phosphate [Ikura 1990]; 3'-UMP + H2O -> uridine + phosphate [Ikura 1990]; cyclic 2',3'-UMP + H2O -> 3'-UMP [Ikura 1990]

Protein in Lemna aequinoctialis 6746: activity towards 2',3'-cyclic nucleotides and 3',5'-cyclic nucleotides are associated with the same protein molecule [Gangwani 1994]
Substrates and products in Lemna aequinoctialis 6746: cyclic 2',3'-AMP + H2O -> 3'-AMP [Gangwani 1994]; cyclic 2',3'-GMP + H2O -> 3'-GMP [Gangwani 1994]; cyclic 3',5'-AMP + H2O -> 5'-AMP (at about 50% of the activity with 2',3'-AMP) [Gangwani 1994]; cyclic 3',5'-GMP + H2O -> 5'-GMP (at about 50% of the activity with 2',3'-GMP) [Gangwani 1994]; higher activity towards 2',3'-cyclic nucleotides than towards 3',5'-cyclic nucleotides [Gangwani 1994]

Protein in Fusarium culmorum CECT 2148: CECT 2148 [Fernandez-Centeno 2000]
Substrates and products in Fusarium culmorum CECT 2148: cyclic 2',3'-AMP + H2O -> 3'-AMP (product: the only major reaction product) [Fernandez-Centeno 2000]; cyclic 2',3'-CMP + H2O -> 3'-CMP (product: the only major reaction product) [Fernandez-Centeno 2000]; cyclic 2',3'-GMP + H2O -> 3'-GMP (product: the only major reaction product) [Fernandez-Centeno 2000]; cyclic 2',3'-UMP + H2O -> 3'-UMP (product: the only major reaction product) [Fernandez-Centeno 2000]; not: 3,5-nucleoside monophosphates, nucleoside 5-, 3- or 2-monophosphates, tRNA, polyU [Fernandez-Centeno 2000]

Protein in Mus musculus: studied in [Jackson 2019]
Natural substrates and products in Mus musculus: 2',3'-cAMP + H2O -> 3'-AMP [Jackson 2019]; 2',3'-cGMP + H2O -> 3'-GMP [Jackson 2019]; nucleoside 2',3'-cyclic phosphate + H2O -> nucleoside 3'-phosphate [Jackson 2019]
Source tissue in Mus musculus: kidney [Jackson 2019]

Protein in Salmonella enterica subsp. enterica serovar Heidelberg / Serratia marcescens: studied in [Drummond 1971]
Substrates and products in Salmonella enterica subsp. enterica serovar Heidelberg / Serratia marcescens: 3'-nucleotidase and 5'-nucleotidase activity resides in the same protein [Drummond 1971]

References:
[Drummond 1971] Drummond, G.I.; Yamamoto, M. Nucleoside cyclic phosphate diesterases (1971), The Enzymes, 3rd Ed. (Boyer, P. D. , ed. ), 4, 355-371.
[Anraku 1964a] Anraku, Y. A new cyclic phosphodiesterase having a 3'-nucleotidase activity from Escherichia coli B. II. FURTHER STUDIES ON SUBSTRATE SPECIFICITY AND MODE OF ACTION OF THE ENZYME (1964), J. Biol. Chem., 239, 3420-3424.
[Anraku 1964b] Anraku, Y. A new cyclic phosphodiesterase having a 3'-nucleotidase activity from Escherichia coli B. I. PURIFICATION AND SOME PROPERTIES OF THE ENZYME. (1964), J. Biol. Chem., 239, 3412-3419.
[Weppelman 1977] Weppelman, R.; Kier, L.D.; Ames, B.N. Properties of two phosphatases and a cyclic phosphodiesterase of Salmonella typhimurium (1977), J. Bacteriol., 130, 411-419.
[Ikura 1990] Ikura, Y.; Horikoshi, K. Manganese ion-dependent production of phosphodiesterase by alkalophilic Bacillus No. A-40-2 and its properties (1990), Agric. Biol. Chem., 54, 3205-3209.
[Gangwani 1994] Gangwani, L.; Khurana, J.P.; Maheshwari, S.C. Cyclic nucleotide phosphodiesterase from Lemna paucicostata: effect of calmodulin and theophylline (1994), Phytochemistry, 35, 857-861.
[Morishima 1974] Morishima, I. Cyclic nucleotide phosphodiesterase in silkworm: purification and properties (1974), Biochim. Biophys. Acta, 370, 227-241.
[Fernandez-Centeno 2000] Fernandez-Centeno, E.; Heredia, C.F. 2',3'-Cyclic nucleotide 2'-phosphodiesterase from Fusarium culmorum (2000), Comp. Biochem. Physiol. B, 125, 161-167.
[Kimura 2009] Kimura, Y.; Okazaki, N.; Takegawa, K. Enzymatic characteristics of two novel Myxococcus xanthus enzymes, PdeA and PdeB, displaying 3',5'- and 2'3'-cAMP phosphodiesterase, and phosphatase activities (2009), FEBS Lett., 583, 443-448.
[Jackson 2019] Jackson, E.K.; Mi, Z.; Janesko-Feldman, K.; Jackson, T.C.; Kochanek, P.M. 2',3'-cGMP exists in vivo and comprises a 2',3'-cGMP-guanosine pathway (2019), Am. J. Physiol. Regul. Integr. Comp. Physiol., 316, R783-R790 .